APEX2: innate immunity interactions
Curated in InnateDB. Organism: Homo sapiens.

- APP physically associates with APEX2 (physical association). protein array, PMID 21832049
- PCNA physically associates with APEX2 (physical association). coimmunoprecipitation, epithelial cell, cervical cancer cell line, PMID 11376153